MNXR129463: amidase

Reaction: Methioninoylhydroxamic acid (MNXM168326) + NH4(+) (MNXM729302) = hydroxylamine (MNXM730229) + L-methioninamide (MNXM738618)
Not balanced or not checked.
EC numbers: 3.5.1.4 (amidase)

The same reaction in each source database:
- SABIO-RK 10127: Hydroxylamine + Methioninamide = NH3 + Methioninoylhydroxamic acid
